Organism: Mus musculus
Source: CORUM 5.0

Subunits:
- Catsper1
- Catsper2
- Catsper3
- Catsper4
- Catsperb
- Catsperd
- Catsperg2

Complex: Catsper complex, testis-specific